# ITCH
Organism: Homo sapiens
Identifier: Q96J02
Protein name: E3 ubiquitin-protein ligase Itchy homolog

Regulation collected from pathway and interaction resources:
- ITCH (E3 ubiquitin-protein ligase Itchy homolog) inhibits ITCH [HINT, HPRD, NetPath, SPIKE; PMID 11724934, 16055720, 16446428, 17038327, 17592138, 17719543, 17996703, 18718449, 19997087, 22496338, 23146885, 24790097, 26949039, 28475870, 28747490, 31578285, 11526121, 10940313, 19341794]
- SPART (Spartin) activates ITCH [BioGRID, HINT, Lit-BM-17, SIGNOR; PMID 20504295, 16055720, 19307600, 33961781, 19580544, 19765186]
- MAPK8 (Mitogen-activated protein kinase 8) activates ITCH [ACSN, KEGG, REACH, SIGNOR, SPIKE, Sparser, iPTMnet, phosphoELM; PMID 16469705, 16446428, 17437719, 23435430, 15358865]
- NUMB (Protein numb homolog) activates ITCH [Cui2007, HINT, HPRD, NetPath, SIGNOR, SPIKE, SignaLink3, Wang; PMID 12682059, 18628966, 20818436, 23331499]
- RNF11 (RING finger protein 11) activates ITCH [BioGRID, HINT, HPRD, SIGNOR; PMID 14559117, 20676133, 31985874, 19131965]
- FYN (Tyrosine-protein kinase Fyn) inhibits ITCH [PhosphoSite, REACH, SIGNOR, dbPTM, iPTMnet, phosphoELM; PMID 16387660, 17053785]
- NUMBL (Numb-like protein) activates ITCH [SignaLink3; PMID 16508312, 23331499]
- AKT1 (RAC-alpha serine/threonine-protein kinase) activates ITCH [PhosphoSite, SIGNOR, Sparser, iPTMnet; PMID 30517763]
- ATM (Serine-protein kinase ATM) activates ITCH [PhosphoSite, SIGNOR, iPTMnet; PMID 23435430]
- BIRC6+RPS27A complex activates ITCH [SIGNOR; PMID 34199813]
- BIRC6+UBA52 complex activates ITCH [SIGNOR; PMID 34199813]
- BIRC6+UBB complex activates ITCH [SIGNOR; PMID 34199813]
- BIRC6+UBC complex activates ITCH [SIGNOR; PMID 34199813]
- CSK (Tyrosine-protein kinase CSK) inhibits ITCH [SIGNOR; PMID 16888620]
- N4BP1 (NEDD4-binding protein 1) inhibits ITCH [DIP, InnateDB, SPIKE, Wang; PMID 17592138]
- PCBP2 (Poly(rC)-binding protein 2) activates ITCH [InnateDB, SIGNOR, SPIKE; PMID 19881509]
- RPS27A+UBE2A complex activates ITCH [SIGNOR; PMID 34199813]
- RPS27A+UBE2B complex activates ITCH [SIGNOR; PMID 34199813]
- RPS27A+UBE2C complex activates ITCH [SIGNOR; PMID 34199813]
- RPS27A+UBE2D1 complex activates ITCH [SIGNOR; PMID 34199813]
- RPS27A+UBE2D2 complex activates ITCH [SIGNOR; PMID 34199813]
- RPS27A+UBE2D3 complex activates ITCH [SIGNOR; PMID 34199813]
- RPS27A+UBE2D4 complex activates ITCH [SIGNOR; PMID 34199813]
- RPS27A+UBE2E1 complex activates ITCH [SIGNOR; PMID 34199813]
- RPS27A+UBE2E2 complex activates ITCH [SIGNOR; PMID 34199813]
- RPS27A+UBE2E3 complex activates ITCH [SIGNOR; PMID 34199813]
- RPS27A+UBE2G1 complex activates ITCH [SIGNOR; PMID 34199813]
- RPS27A+UBE2G2 complex activates ITCH [SIGNOR; PMID 34199813]
- RPS27A+UBE2H complex activates ITCH [SIGNOR; PMID 34199813]
- RPS27A+UBE2I complex activates ITCH [SIGNOR; PMID 34199813]
- RPS27A+UBE2J1 complex activates ITCH [SIGNOR; PMID 34199813]
- RPS27A+UBE2J2 complex activates ITCH [SIGNOR; PMID 34199813]
- RPS27A+UBE2K complex activates ITCH [SIGNOR; PMID 34199813]
- RPS27A+UBE2L3 complex activates ITCH [SIGNOR; PMID 34199813]
- RPS27A+UBE2L5 complex activates ITCH [SIGNOR; PMID 34199813]
- RPS27A+UBE2L6 complex activates ITCH [SIGNOR; PMID 34199813]
- RPS27A+UBE2M complex activates ITCH [SIGNOR; PMID 34199813]
- RPS27A+UBE2N complex activates ITCH [SIGNOR; PMID 34199813]
- RPS27A+UBE2NL complex activates ITCH [SIGNOR; PMID 34199813]
- RPS27A+UBE2Q1 complex activates ITCH [SIGNOR; PMID 34199813]
- RPS27A+UBE2Q2 complex activates ITCH [SIGNOR; PMID 34199813]
- RPS27A+UBE2R2 complex activates ITCH [SIGNOR; PMID 34199813]
- RPS27A+UBE2S complex activates ITCH [SIGNOR; PMID 34199813]
- RPS27A+UBE2T complex activates ITCH [SIGNOR; PMID 34199813]
- RPS27A+UBE2U complex activates ITCH [SIGNOR; PMID 34199813]
- RPS27A+UBE2V1 complex activates ITCH [SIGNOR; PMID 34199813]
- RPS27A+UBE2V2 complex activates ITCH [SIGNOR; PMID 34199813]
- RPS27A+UBE2W complex activates ITCH [SIGNOR; PMID 34199813]
- RPS27A+UBE2Z complex activates ITCH [SIGNOR; PMID 34199813]
- SGK3 (Serine/threonine-protein kinase Sgk3) acts on ITCH [DOMINO, HPRD, IntAct, Lit-BM-17, PhosphoSite, SPIKE, dbPTM, iPTMnet; PMID 16888620]
- UBA52+UBE2A complex activates ITCH [SIGNOR; PMID 34199813]
- UBA52+UBE2B complex activates ITCH [SIGNOR; PMID 34199813]
- UBA52+UBE2C complex activates ITCH [SIGNOR; PMID 34199813]
- UBA52+UBE2D1 complex activates ITCH [SIGNOR; PMID 34199813]
- UBA52+UBE2D2 complex activates ITCH [SIGNOR; PMID 34199813]
- UBA52+UBE2D3 complex activates ITCH [SIGNOR; PMID 34199813]
- UBA52+UBE2D4 complex activates ITCH [SIGNOR; PMID 34199813]
- UBA52+UBE2E1 complex activates ITCH [SIGNOR; PMID 34199813]
- UBA52+UBE2E2 complex activates ITCH [SIGNOR; PMID 34199813]
- UBA52+UBE2E3 complex activates ITCH [SIGNOR; PMID 34199813]
- UBA52+UBE2G1 complex activates ITCH [SIGNOR; PMID 34199813]
- UBA52+UBE2G2 complex activates ITCH [SIGNOR; PMID 34199813]
- UBA52+UBE2H complex activates ITCH [SIGNOR; PMID 34199813]
- UBA52+UBE2I complex activates ITCH [SIGNOR; PMID 34199813]
- UBA52+UBE2J1 complex activates ITCH [SIGNOR; PMID 34199813]
- UBA52+UBE2J2 complex activates ITCH [SIGNOR; PMID 34199813]
- UBA52+UBE2K complex activates ITCH [SIGNOR; PMID 34199813]
- UBA52+UBE2L3 complex activates ITCH [SIGNOR; PMID 34199813]
- UBA52+UBE2L5 complex activates ITCH [SIGNOR; PMID 34199813]
- UBA52+UBE2L6 complex activates ITCH [SIGNOR; PMID 34199813]
- UBA52+UBE2M complex activates ITCH [SIGNOR; PMID 34199813]
- UBA52+UBE2N complex activates ITCH [SIGNOR; PMID 34199813]
- UBA52+UBE2NL complex activates ITCH [SIGNOR; PMID 34199813]
- UBA52+UBE2Q1 complex activates ITCH [SIGNOR; PMID 34199813]
- UBA52+UBE2Q2 complex activates ITCH [SIGNOR; PMID 34199813]
- UBA52+UBE2R2 complex activates ITCH [SIGNOR; PMID 34199813]
- UBA52+UBE2S complex activates ITCH [SIGNOR; PMID 34199813]
- UBA52+UBE2T complex activates ITCH [SIGNOR; PMID 34199813]
- UBA52+UBE2U complex activates ITCH [SIGNOR; PMID 34199813]
- UBA52+UBE2V1 complex activates ITCH [SIGNOR; PMID 34199813]
- UBA52+UBE2V2 complex activates ITCH [SIGNOR; PMID 34199813]
- UBA52+UBE2W complex activates ITCH [SIGNOR; PMID 34199813]
- UBA52+UBE2Z complex activates ITCH [SIGNOR; PMID 34199813]
- UBB+UBE2A complex activates ITCH [SIGNOR; PMID 34199813]
- UBB+UBE2B complex activates ITCH [SIGNOR; PMID 34199813]
- UBB+UBE2C complex activates ITCH [SIGNOR; PMID 34199813]
- UBB+UBE2D1 complex activates ITCH [SIGNOR; PMID 34199813]
- UBB+UBE2D2 complex activates ITCH [SIGNOR; PMID 34199813]
- UBB+UBE2D3 complex activates ITCH [SIGNOR; PMID 34199813]
- UBB+UBE2D4 complex activates ITCH [SIGNOR; PMID 34199813]
- UBB+UBE2E1 complex activates ITCH [SIGNOR; PMID 34199813]
- UBB+UBE2E2 complex activates ITCH [SIGNOR; PMID 34199813]
- UBB+UBE2E3 complex activates ITCH [SIGNOR; PMID 34199813]
- UBB+UBE2G1 complex activates ITCH [SIGNOR; PMID 34199813]
- UBB+UBE2G2 complex activates ITCH [SIGNOR; PMID 34199813]
- UBB+UBE2H complex activates ITCH [SIGNOR; PMID 34199813]
- UBB+UBE2I complex activates ITCH [SIGNOR; PMID 34199813]
- UBB+UBE2J1 complex activates ITCH [SIGNOR; PMID 34199813]
- UBB+UBE2J2 complex activates ITCH [SIGNOR; PMID 34199813]
- UBB+UBE2K complex activates ITCH [SIGNOR; PMID 34199813]
- UBB+UBE2L3 complex activates ITCH [SIGNOR; PMID 34199813]
- UBB+UBE2L5 complex activates ITCH [SIGNOR; PMID 34199813]
- UBB+UBE2L6 complex activates ITCH [SIGNOR; PMID 34199813]
- UBB+UBE2M complex activates ITCH [SIGNOR; PMID 34199813]
- UBB+UBE2N complex activates ITCH [SIGNOR; PMID 34199813]
- UBB+UBE2NL complex activates ITCH [SIGNOR; PMID 34199813]
- UBB+UBE2Q1 complex activates ITCH [SIGNOR; PMID 34199813]
- UBB+UBE2Q2 complex activates ITCH [SIGNOR; PMID 34199813]
- UBB+UBE2R2 complex activates ITCH [SIGNOR; PMID 34199813]
- UBB+UBE2S complex activates ITCH [SIGNOR; PMID 34199813]
- UBB+UBE2T complex activates ITCH [SIGNOR; PMID 34199813]
- UBB+UBE2U complex activates ITCH [SIGNOR; PMID 34199813]
- UBB+UBE2V1 complex activates ITCH [SIGNOR; PMID 34199813]
- UBB+UBE2V2 complex activates ITCH [SIGNOR; PMID 34199813]
- UBB+UBE2W complex activates ITCH [SIGNOR; PMID 34199813]
- UBB+UBE2Z complex activates ITCH [SIGNOR; PMID 34199813]
- UBC+UBE2A complex activates ITCH [SIGNOR; PMID 34199813]
- UBC+UBE2B complex activates ITCH [SIGNOR; PMID 34199813]
- UBC+UBE2C complex activates ITCH [SIGNOR; PMID 34199813]
- UBC+UBE2D1 complex activates ITCH [SIGNOR; PMID 34199813]
- UBC+UBE2D2 complex activates ITCH [SIGNOR; PMID 34199813]
- UBC+UBE2D3 complex activates ITCH [SIGNOR; PMID 34199813]
- UBC+UBE2D4 complex activates ITCH [SIGNOR; PMID 34199813]
- UBC+UBE2E1 complex activates ITCH [SIGNOR; PMID 34199813]
- UBC+UBE2E2 complex activates ITCH [SIGNOR; PMID 34199813]
- UBC+UBE2E3 complex activates ITCH [SIGNOR; PMID 34199813]
- UBC+UBE2G1 complex activates ITCH [SIGNOR; PMID 34199813]
- UBC+UBE2G2 complex activates ITCH [SIGNOR; PMID 34199813]
- UBC+UBE2H complex activates ITCH [SIGNOR; PMID 34199813]
- UBC+UBE2I complex activates ITCH [SIGNOR; PMID 34199813]
- UBC+UBE2J1 complex activates ITCH [SIGNOR; PMID 34199813]
- UBC+UBE2J2 complex activates ITCH [SIGNOR; PMID 34199813]
- UBC+UBE2K complex activates ITCH [SIGNOR; PMID 34199813]
- UBC+UBE2L3 complex activates ITCH [SIGNOR; PMID 34199813]
- UBC+UBE2L5 complex activates ITCH [SIGNOR; PMID 34199813]
- UBC+UBE2L6 complex activates ITCH [SIGNOR; PMID 34199813]
- UBC+UBE2M complex activates ITCH [SIGNOR; PMID 34199813]
- UBC+UBE2N complex activates ITCH [SIGNOR; PMID 34199813]
- UBC+UBE2NL complex activates ITCH [SIGNOR; PMID 34199813]
- UBC+UBE2Q1 complex activates ITCH [SIGNOR; PMID 34199813]
- UBC+UBE2Q2 complex activates ITCH [SIGNOR; PMID 34199813]
- UBC+UBE2R2 complex activates ITCH [SIGNOR; PMID 34199813]
- UBC+UBE2S complex activates ITCH [SIGNOR; PMID 34199813]
- UBC+UBE2T complex activates ITCH [SIGNOR; PMID 34199813]
- UBC+UBE2U complex activates ITCH [SIGNOR; PMID 34199813]
- UBC+UBE2V1 complex activates ITCH [SIGNOR; PMID 34199813]
- UBC+UBE2V2 complex activates ITCH [SIGNOR; PMID 34199813]
- UBC+UBE2W complex activates ITCH [SIGNOR; PMID 34199813]
- UBC+UBE2Z complex activates ITCH [SIGNOR; PMID 34199813]
- YAP1 (Transcriptional coactivator YAP1) inhibits ITCH [SPIKE; PMID 19788416]
- Signalling regulators without a cited paper, each activates ITCH: CALM1, CALM2, CALM3, GTPBP1, PPP3CA, PPP3CB, PPP3R1 [Wang]
- Signalling regulators without a cited paper, each acts on ITCH: PRKACA [iPTMnet]
- AR (Androgen receptor) regulates transcription of ITCH [HTRIdb; PMID 20610535]
- hsa-miR-106b targets the mRNA of ITCH [miR2Disease, miRTarBase, miRecords; PMID 19074548, 19096009, 26621835]
- Phosphorylation at Ser161 by ATM [PhosphoSite]
- Phosphorylation at Ser162 by ATM [SIGNOR; PMID 23435430]
- Phosphorylation at Ser199 by MAPK8 [KEA; PMID 16446428]
- Phosphorylation at Thr222 by MAPK8 [KEA; PMID 16446428]
- Phosphorylation at Ser232 by MAPK8 [KEA; PMID 16446428]
- Phosphorylation at Ser240 by MAPK8 [REACH, SIGNOR, Sparser; PMID 16446428, 17437719, 23435430]
- Phosphorylation at Ser257 by AKT1 [PhosphoSite, SIGNOR, Sparser; PMID 30517763]
- Phosphorylation at Thr263 by MAPK8 [SIGNOR; PMID 16446428]
- Phosphorylation at Ser273 by MAPK8 [SIGNOR; PMID 16446428]
- Phosphorylation at Tyr379 by FYN [KEA; PMID 16387660]
- Phosphorylation at Thr385 by SGK3 [PhosphoSite, dbPTM; PMID 16888620]
- Phosphorylation at Tyr420 by FYN [KEA, PhosphoSite, SIGNOR, dbPTM, phosphoELM; PMID 16387660, 17053785]
- Phosphorylation at Ser450 by SGK3 [PhosphoSite, dbPTM; PMID 16888620]
- Binding partners, no direction known: ARHGEF7 [HINT, Lit-BM-17; PMID 17652093, 26613292, 28235806]; ARRDC1 [HINT, IntAct, Lit-BM-17; PMID 21191027, 23236378, 23886940, 33961781, 38270169, 26186194]; ARRDC3 [HINT, IntAct, Lit-BM-17; PMID 23236378, 33961781, 38270169]; ATN1 [HPRD, SPIKE; PMID 9647693, 16713569]; CBL [HPRD, SPIKE; PMID 12226085]; CBLC [DOMINO, HPRD, IntAct, Lit-BM-17, SPIKE; PMID 12226085]; CPSF6 [HINT, HPRD; PMID 16055720, 35271311]; DOK1 [Cui2007, Wang]; ENTREP1 [HINT, IntAct; PMID 33961781, 34927784]; JUN [BioGRID, HPRD; PMID 16901904, 19806201, 17110928]; MAP3K1 [NetPath, SPIKE; PMID 19710465]; MLANA [HINT, InnateDB; PMID 15703212, 20491914, 37219487]; NDFIP2 [HPRD, LMPID; PMID 15252135, 20855944]; NEDD9 [DOMINO, HPRD, Lit-BM-17, SPIKE; PMID 15051726]; SNW1 [Cui2007, Wang]; TMEM51 [HINT, IntAct; PMID 33961781, 37219487]; UBE2D3 [HINT, InnateDB; PMID 23644597, 25723849, 30017913, 19881509]; UBE2L3 [HINT, InnateDB; PMID 15350225, 15678106, 17592138, 17719543, 17996703, 18718449, 20068034, 22009753, 25723849, 26245901, 26949039, 27182664, 29212706, 29378950, 29515120, 29643511, 30017913, 34999730, 17038327]; USP9X [BioGRID, InnateDB; PMID 19341794, 17038327]

Intercellular roles and location: intracellular, plasma membrane, transmembrane
SIGNOR pathways: NF-KB Canonical
NetPath pathways: Epidermal growth factor receptor (EGFR); Notch; T Cell Receptor (TCR); Transforming growth factor beta (TGF-beta) receptor; Tumor necrosis factor (TNF) alpha
SignaLink pathways: Innate immune pathways; JAK/STAT; Notch; TGF